# IL-6 receptor-IL-6 complex

Organism: Homo sapiens
Source: CORUM
Cell line: myeloma cell line U266
Purification: coimmunoprecipitation; cross-linking study
Reference: PMID 2788034

Binding of IL-6 to IL-6R triggers the association of IL-6R to the non-ligand-binding membrane glycoprotein gp130 (IL6ST), resulting in the homodimerisation of gp130 and the initiation of IL-6 signalling (PMID: 9922045; 2788034). The assembly of the hexameric complex occurs sequentially, IL-6 is first engaged by IL-6Ralpha (IL6R) and then presented to gp130 (IL6ST) in the proper geometry to facilitate a cooperative transition into the high-affinity, signaling-competent hexamer (PMID: 12829785).

Subunits (3):
- IL6 (interleukin 6): Interleukin-6; 2 copies
- IL6R (interleukin 6 receptor): Interleukin-6 receptor subunit alpha; 2 copies
- IL6ST (interleukin 6 cytokine family signal transducer): Interleukin-6 receptor subunit beta; 2 copies

Synonyms: IL6-IL6R-IL6ST; IL-6R-IL-6-gp130 complex; IL6R/IL6ST receptor-IL6 complex
Functions: acute-phase response; immune response; cytokine-mediated signaling pathway; regulation of defense response; interleukin-6-mediated signaling pathway; response to interleukin-6
Drugs: Sarilumab, satralizumab and tocilizumab are monoclonal antibodies that specifically target IL6R to inhibit IL-6 signaling (PMID: 16102523, 28579757; 33781948). Siltuximab is a monoclonal antibody that binds and neutralizes human IL-6 (PMID: 20625121). The recombinant human interleukin-11 oprelvekin (rhIL11) binds to IL11RA and dimerization triggers the binding to IL6ST to activate IL11 signaling (PMID: 9354656; 27312790). Binding to IL6ST is only indirect. Oprelvekin binds to IL6ST when IL6ST is part of the IL11 receptor IL-11RA-IL6ST to activate IL11 signaling. However, oprelvekin has no effect on IL6 signaling via the IL6 receptor IL6R-IL6ST.
